Regulated entity: Chaperone-mediated protein folding
Type: phenotype
Organism: Homo sapiens
Identifier: SIGNOR-PH120

Curated causal relations that act on it:
1. ATF6 (Cyclic AMP-dependent transcription factor ATF-6 alpha) up-regulates Chaperone-mediated protein folding (phenotype) (indirect).
  Evidence (PMID 31226023; Homo sapiens): Apart from ER protein chaperones, ATF6 also induces the expression of CHOP and XBP1, thereby connecting the three UPR branches into an integrated signaling network
2. HSPA5 (Endoplasmic reticulum chaperone BiP) up-regulates Chaperone-mediated protein folding (phenotype) (indirect).
  Evidence (PMID 28286085): The HSPA5 gene encodes the binding immunoglobulin protein (BiP), an Hsp70 family chaperone localized in the ER lumen. When unfolded/misfolded proteins in the ER overwhelm the capacity of protein folding machinery, BiP can initiate the unfolded protein response (UPR), decrease unfolded/misfolded protein load, induce autophagy, and crosstalk with apoptosis machinery to assist in the cell survival decision.
3. PAQosome co-chaperone complex (complex: ASDURF, POLR2E, DNAAF10, URI1 prefoldin co-chaperone, R2TP core co-chaperone) up-regulates Chaperone-mediated protein folding (phenotype) (indirect).
  Evidence (PMID 29203338; Homo sapiens): The PAQosome, an R2TP-Based Chaperone for Quaternary Structure Formation. The Rvb1-Rvb2-Tah1-Pih1/prefoldin-like (R2TP/PFDL) complex is a unique chaperone that provides a platform for the assembly and maturation of many key multiprotein complexes in mammalian cells. Here, we propose to rename R2TP/PFDL as PAQosome (particle for arrangement of quaternary structure) to more accurately represent its unique function.
4. Prefoldin co-chaperone (complex: PFDN6, PFDN1, VBP1, PFDN5, PFDN4, PFDN2) up-regulates Chaperone-mediated protein folding (phenotype).
  Evidence (PMID 32699605; Homo sapiens): The correct folding is a key process for a protein to acquire its functional structure and conformation. Prefoldin is a well-known chaperone protein that regulates the correct folding of proteins. Canonical prefoldin complex is a heterohexameric complex composed of two α subunits (PFDN3 and PFDN5) and four β subunits (PFDN1, PFDN2, PFDN4 and PFDN6)
5. R2SP co-chaperone (complex: SPAG1, PIH1D2, RUVBL2, RUVBL1) up-regulates Chaperone-mediated protein folding (phenotype) (indirect).
  Evidence (PMID 29844425; Homo sapiens): Systematic interaction analyses show that one RPAP3-like protein, SPAG1, binds PIH1D2 and RUVBL1/2 to form an R2TP-like complex termed R2SP. This co-chaperone is enriched in testis and among 68 of the potential clients identified, some are expressed in testis and others are ubiquitous. One substrate is liprin-α2, which organizes large signaling complexes.
6. XBP1 (X-box-binding protein 1) up-regulates Chaperone-mediated protein folding (phenotype) (indirect).
  Evidence (PMID 15598891; Homo sapiens): ATF6 and XBP1 are transcription factors activated specifically in response to endoplasmic reticulum (ER) stress. Three cis-acting elements capable of binding to ATF6, XBP1 or both have been identified to date, namely ER stress-response element (ERSE), unfolded protein response element (UPRE) and ERSE-II. ERSE controls the expression of ER-localized molecular chaperones such as BiP that can refold unfolded proteins in the ER; transcription from ERSE is fully activated by ATF6 even in the absence of XBP1. In contrast, transcription from UPRE depends solely on XBP1 and it has been suggested that UPRE may control the expression of components of the ER-associated degradation system that can degrade unfolded proteins in the ER.